One subsystem of OptFlux repository model iCyj826, a genome-scale metabolic model of an organism that the file does not name: 16 reactions and 6 genes.
The model file names no subsystems; reactions are grouped by the subsystem or pathway that their identifiers have in BiGG, VMH, KEGG or MetaCyc, so a group may be only a fragment of its pathway.

1. Geranylgeranyl-diphosphate:geranylgeranyl-diphosphate, EC 2.5.1.32
   2 Geranylgeranyl diphosphate -> PPi + Prephytoene diphosphate  (cytosol)
   Genes: Cyan7822_1222

2. prephytoene diphosphate:geranylgeranyl-diphosphate, EC 2.5.1.32
   Prephytoene diphosphate -> PPi + Phytoene  (cytosol)
   Genes: Cyan7822_1222

3. phytoene desaturase
   NAD + Phytoene -> NADH + H+ + Phytofluene  (cytosol)
   Genes: Cyan7822_1223

4. phytofluene desaturase
   NAD + Phytofluene -> NADH + H+ + zeta-Carotene  (cytosol)
   Genes: Cyan7822_1223

5. carotene desaturase (NADP+ dependent), EC 1.3.5.6, 1.3.99.26, 1.3.99.28
   O2 + H+ + NADPH + zeta-Carotene -> 2 H2O + NADP + Neurosporene  (cytosol)
   Genes: Cyan7822_1852

6. neurosporene desaturase (nadp dependent), EC 1.3.5.6, 1.3.99.26, 1.3.99.30
   O2 + H+ + NADPH + Neurosporene -> 2 H2O + NADP + Lycopene  (cytosol)
   Genes: Cyan7822_1852

7. rxn03646, EC 5.5.1.19
   Lycopene -> gamma-Carotene  (cytosol)
   Genes: Cyan7822_0735 and Cyan7822_3124

8. rxn07643
   2 H+ + gamma-Carotene + 2 H2CO3 + GDP-L-fucose -> H2O + 1.5 O2 + GDP + (2'S)-Deoxymyxol 2'-(2,4-di-O-methyl-alpha-L-fucoside)  (cytosol)

9. rxn07385, EC 1.14.13.-
   0.5 O2 + (2'S)-Deoxymyxol 2'-(2,4-di-O-methyl-alpha-L-fucoside) -> (3R,2'S)-Myxol 2'-(2,4-di-O-methyl-alpha-L-fucoside)  (cytosol)
   Genes: Cyan7822_5374

10. neurosporene desaturase, EC 1.3.5.6, 1.3.99.26, 1.3.99.30
   O2 + NADH + H+ + Neurosporene -> 2 H2O + NAD + Lycopene  (cytosol)
   Genes: Cyan7822_1852

11. carotene desaturase, EC 1.3.5.6, 1.3.99.26, 1.3.99.28
   O2 + NADH + H+ + zeta-Carotene -> 2 H2O + NAD + Neurosporene  (cytosol)
   Genes: Cyan7822_1852

12. phytofluene desaturase (nadp dependent)
   NADP + Phytofluene -> H+ + NADPH + zeta-Carotene  (cytosol)
   Genes: Cyan7822_1223

13. phytoene desaturase (nadp depedent)
   NADP + Phytoene -> H+ + NADPH + Phytofluene  (cytosol)
   Genes: Cyan7822_1223

14. beta-carotene hydroxylase, EC 1.14.13.-
   O2 + H+ + NADPH + beta-Carotene -> H2O + NADP + beta-Cryptoxanthin  (cytosol)
   Genes: Cyan7822_5374

15. beta-carotene hydroxylase, EC 1.14.13.-
   O2 + H+ + NADPH + beta-Cryptoxanthin -> H2O + NADP + Zeaxanthin  (cytosol)
   Genes: Cyan7822_5374

16. rxn03648
   beta-Carotene -> Echinenone  (cytosol)

Subsystem: Carotenoid biosynthesis